Organism: Homo sapiens
Type: enzyme
EC: 6.1.1.3
Location: Mitochondrion matrix
General function: Involved in nucleotide binding
Domains: HGTP_anticodon (PF03129), tRNA-synt_2b (PF00587), TGS (PF02824), tRNA_SAD (PF07973)

## Reactions
Adenosine triphosphate + L-Threonine + tRNA(Thr) = Adenosine monophosphate + Pyrophosphate + L-Threonyl-tRNA(Thr) (experimental data; R03663)

## Associated metabolites
Adenosine monophosphate; L-Threonine (PMID 17644600); Pyrophosphate; Adenosine triphosphate; Phosphate

## Pathways
Aminoacyl-tRNA biosynthesis (map00970)

## Gene Ontology
Biological process: mitochondrial threonyl-tRNA aminoacylation
Cellular component: mitochondrial matrix
Component: cytoplasm; intracellular part; cell part
Function: aminoacyl-trna ligase activity; ligase activity, forming aminoacyl-trna and related compounds; ligase activity, forming carbon-oxygen bonds; ligase activity; threonine-trna ligase activity; adenyl ribonucleotide binding; binding; nucleotide binding; catalytic activity; purine nucleoside binding; atp binding; adenyl nucleotide binding; nucleoside binding
Molecular function: threonine-tRNA ligase activity; ATP binding
Process: threonyl-trna aminoacylation; biosynthetic process; cellular macromolecule metabolic process; macromolecule metabolic process; metabolic process; translation; cellular macromolecule biosynthetic process; macromolecule biosynthetic process; trna aminoacylation for protein translation; trna aminoacylation; trna metabolic process; ncrna metabolic process; rna metabolic process

## References
PMID 15489334, PMID 16710414, PMID 15779907

Protein: Threonine--tRNA ligase, mitochondrial (gene TARS2, UniProt Q9BW92, HMDBP09249, locus 1q21.3); also called ThrRS, Threonine--tRNA ligase, Threonyl-tRNA synthetase-like 1, Threonyl-tRNA synthetase